Ortholog: choloylglycine hydrolase
KEGG ortholog K01442
Symbol: cbh, bsh
EC: 3.5.1.24

[Reactions catalysed]
  Taurocholate + H2O <=> Cholic acid + Taurine (R02797)
  Glycochenodeoxycholate + H2O <=> Chenodeoxycholate + Glycine (R03975)
  Taurochenodeoxycholate + H2O <=> Chenodeoxycholate + Taurine (R03977)
  Glycodeoxycholate + H2O <=> Deoxycholic acid + Glycine (R04486)
  Taurodeoxycholate + H2O <=> Deoxycholic acid + Taurine (R04487)
  Glycocholate + H2O <=> Cholic acid + Glycine (R05835)

[Pathways]
  Primary bile acid biosynthesis (map00120)
  Secondary bile acid biosynthesis (map00121)
  Metabolic pathways (map01100)

[Functional classification]
  KEGG Orthology (KO) > Brite Hierarchies > Protein families: metabolism > Peptidases and inhibitors
  Enzymes > 3. Hydrolases > 3.5  Acting on carbon-nitrogen bonds, other than peptide bonds > 3.5.1  In linear amides > 3.5.1.24  choloylglycine hydrolase
  Peptidases and inhibitors > Cysteine peptidases > Family C59

[Cross-references]
  COG: COG3049
  GO: 0045302

[References]
  Nair PP et al. The enzymatic cleavage of the carbon-nitrogen bond in 3-alpha, 7-alpha, 12-alpha-trihydroxy-5-beta-cholan-24-oylglycine. J Biol Chem 242:7-11 (1967) PMID:6016335
  Christiaens H et al. Cloning and expression of a conjugated bile acid hydrolase gene from Lactobacillus plantarum by using a direct plate assay. Appl Environ Microbiol 58:3792-8 (1992) PMID:1476424
  Rimal B et al. Bile salt hydrolase catalyses formation of amine-conjugated bile acids. Nature 626:859-863 (2024) doi:10.1038/s41586-023-06990-w
